MNXR148399: polynucleotide 5'-hydroxyl-kinase

Reaction: H(+) (MNXM1) + ATP (MNXM3) + Oligonucleotide (MNXM741501) = ADP (MNXM40333) + 5'-Phospho-DNA (MNXM92991)
Mass and charge balanced.
Compounds:
- H(+) (MNXM1; mnx:PROTON), H, charge 1, SMILES [H+]
- ATP (MNXM3; chebi:30616), C10H12N5O13P3, charge -4, SMILES NC1=NC=NC2=C1N=CN2[C@@H]1O[C@H](COP(=O)([O-])OP(=O)([O-])OP(=O)([O-])[O-])[C@@H](O)[C@H]1O
- Oligonucleotide (MNXM741501; sabiorkM:5322), C15H25O13P2*3, charge 0, SMILES [*]C1CC(O)C(COP(=O)(O)OC2CC([*])OC2COP(=O)(O)OC2CC([*])OC2CO)O1
- ADP (MNXM40333; chebi:456216), C10H12N5O10P2, charge -3, SMILES NC1=NC=NC2=C1N=CN2[C@@H]1O[C@H](COP(=O)([O-])OP(=O)([O-])[O-])[C@@H](O)[C@H]1O
- 5'-Phospho-DNA (MNXM92991; keggC:C02128), C15H26O16P3*3, charge 0, SMILES [*][C@H]1C[C@H](OP(=O)(O)OC[C@H]2O[C@@H]([*])C[C@@H]2OP(=O)(O)OC[C@H]2O[C@@H]([*])C[C@@H]2O)[C@@H](COP(=O)(O)O)O1
EC numbers: 2.7.1.78 (polynucleotide 5'-hydroxyl-kinase)

The same reaction in each source database:
- SABIO-RK 3594: ATP + 5'-Dephospho-DNA = ADP + 5'-Phospho-DNA
